pathway_1980143 (SBML model, repository luiz-ladeira/reactome_to_celldesigner_converter) (part 1 of 2)

Organism: Homo sapiens
Publication: PMID 8313469, PMID 9590294, PMID 12391150, PMID 18628966, PMID 18077452, PMID 18237417, PMID 16284625, PMID 11006133, PMID 11226752, PMID 19726682, PMID 20972443, PMID 12050117, PMID 20418862, PMID 11740940, PMID 9244301, PMID 8687460, PMID 10206645, PMID 9315665, PMID 9462510, PMID 17003037, PMID 17028573, PMID 9620803, PMID 10713164, PMID 8001118, PMID 11461910, PMID 12354787, PMID 15965470, PMID 17114293, PMID 9819428, PMID 15546612, PMID 18094723, PMID 16256737, PMID 15652348, PMID 19524514, PMID 19567869, PMID 15574878, PMID 10882063, PMID 8649374, PMID 7566092, PMID 9694793, PMID 18043734, PMID 15824097, PMID 10964718, PMID 16530044, PMID 15107403, PMID 10879540, PMID 11044625, PMID 12530964, PMID 14980219, PMID 14567914, PMID 18296446, PMID 11585921, PMID 18374649
Annotated as: GO:0007219, Reactome R-HSA-1980143

[Complex:species_4396374] Invalid miriam uri: https://www.ensembl.org//id/ENSG00000136997 [GenericProtein:species_1604444] Invalid miriam uri: https://www.ebi.ac.uk/ols/ontologies/mod/terms?obo_id=MOD:00046 [Complex:species_4396384] Invalid miriam uri: https://www.ensembl.org//id/ENSG00000164683 [Complex:species_4396384] Invalid miriam uri: https://www.ensembl.org//id/ENSG00000163909 [Complex:species_4396384] Invalid miriam uri: https://www.ensembl.org//id/ENSG00000135547 [Gene:species_2127254] Invalid miriam uri: https://www.ensembl.org//id/ENSG00000136997 [Complex:species_4396377] Invalid miriam uri: https://www.ensembl.org//id/ENSG00000197921 [Gene:species_2197557] Invalid miriam uri: https://www.ensembl.org//id/ENSG00000197921 [Complex:species_4396360] Invalid miriam uri: https://www.ensembl.org//id/ENSG00000164683 [Complex:species_4396360] Invalid miriam uri: https://www.ensembl.org//id/ENSG00000163909 [Complex:species_4396360] Invalid miriam uri: https://www.ensembl.org//id/ENSG00000135547 [Complex:species_4396364] Invalid miriam uri: https://www.ensembl.org//id/ENSG00000114315 [Gene:species_2197548] Invalid miriam uri: https://www.ensembl.org//id/ENSG00000114315

Compartments: nuclear_space_envelope (size 1) GO:0005635; cytosol (size 1) GO:0005829; plasma_space_membrane (size 1) GO:0005886; extracellular_space_region (size 1) GO:0005576; nucleoplasm (size 1) GO:0005654; default (size 1)

Species
- Ub_minus_NOTCH1:NUMB:ITCH: symbol s_id_layout_240; complex; in cytosol; initial 0; UniProt Q96J02 ITCH; UniProt P62987 UBA52; UniProt P46531 NOTCH1; UniProt P49757 NUMB; UniProt P62979 RPS27A; UniProt P0CG48 UBC; UniProt P0CG47 UBB; Reactome R-HSA-1911544. Name: Ub-NOTCH1:NUMB:ITCH [plasma membrane] Reactome_ID: R-HSA-1911544
- NUMB: symbol s_id_layout_248; protein; in cytosol; initial 0; Reactome R-RNO-443595; Reactome R-BTA-443595; UniProt P49757 NUMB; Reactome R-DME-443595; Reactome R-MMU-443595; Reactome R-SSC-443595; Reactome R-GGA-443595; Reactome R-CFA-443595. Name: NUMB [plasma membrane] Reactome_ID: R-RNO-443595, R-BTA-443595, R-DME-443595, R-MMU-443595, R-SSC-443595, R-GGA-443595, R-CFA-443595, R-DRE-443595, R-XTR-443595, R-HSA-443595
- ARRB: symbol s_id_layout_1130; complex; in cytosol; initial 0; Reactome R-BTA-1911410; UniProt P32121 ARRB2; Reactome R-CFA-1911410; Reactome R-MMU-1911410; Reactome R-DME-1911410; Reactome R-RNO-1911410; Reactome R-DRE-264470; Reactome R-CEL-264470. Name: ARRB [cytosol] Reactome_ID: R-BTA-1911410, R-CFA-1911410, R-MMU-1911410, R-DME-1911410, R-RNO-1911410, R-DRE-264470, R-CEL-264470, R-SSC-1911410, R-HSA-1911410, R-XTR-1911410
- NOTCH1:NUMB:ITCH: symbol s_id_layout_239; complex; in cytosol; initial 0; UniProt Q96J02 ITCH; UniProt P46531 NOTCH1; UniProt P49757 NUMB; Reactome R-HSA-1604458. Name: NOTCH1:NUMB:ITCH [plasma membrane] Reactome_ID: R-HSA-1604458
- ITCH: symbol s_id_layout_1173; protein; in cytosol; initial 0; UniProt Q96J02 ITCH; Reactome R-DDI-975995-3; Reactome R-DDI-975995-2; Reactome R-SCE-975995; Reactome R-DRE-975995; Reactome R-SPO-975995-2; Reactome R-DME-975995; Reactome R-SPO-975995-4. Name: ITCH [cytosol] Reactome_ID: R-DDI-975995-3, R-DDI-975995-2, R-SCE-975995, R-DRE-975995, R-SPO-975995-2, R-DME-975995, R-SPO-975995-4, R-SSC-975995, R-SPO-975995-3, R-PFA-975995, R-HSA-975995, R-CEL-975995, R-DDI-975995, R-RNO-975995, R-GGA-975995, R-MMU-975995, R-CFA-975995, R-BTA-975995, R-SPO-975995, R-XTR-975995
- Ub_minus_DTX:ITCH: symbol s_id_layout_395; complex; in cytosol; initial 0; UniProt Q96J02 ITCH; Reactome R-MMU-1911536; UniProt Q86Y01 DTX1; Reactome R-BTA-1911536; Reactome R-DRE-1911536; Reactome R-GGA-1911536; Reactome R-RNO-1911536; Reactome R-HSA-1911536. Name: Ub-DTX:ITCH [cytosol] Reactome_ID: R-MMU-1911536, R-BTA-1911536, R-DRE-1911536, R-GGA-1911536, R-RNO-1911536, R-HSA-1911536, R-XTR-1911536, R-CFA-1911536, R-SSC-1911536, R-DME-1911536
- MYC: symbol s_id_layout_194; protein; in nucleoplasm; initial 0; Reactome R-CFA-188379; Reactome R-HSA-188379; UniProt P01106 MYC; Reactome R-GGA-188379; Reactome R-DRE-188379; Reactome R-SSC-188379; Reactome R-RNO-188379; Reactome R-MMU-9634436. Name: MYC [nucleoplasm] Reactome_ID: R-CFA-188379, R-HSA-188379, R-GGA-188379, R-DRE-188379, R-SSC-188379, R-RNO-188379, R-MMU-9634436, R-DME-188379, R-BTA-188379
- CNTN1:NOTCH1:DTX: symbol s_id_layout_461; complex; in cytosol; initial 0; UniProt P46531 NOTCH1; UniProt Q86Y01 DTX1; UniProt Q12860 CNTN1; UniProt Q86UW9 DTX2; Reactome R-HSA-373658; UniProt Q9Y2E6 DTX4. Name: CNTN1:NOTCH1:DTX [plasma membrane] Reactome_ID: R-HSA-373658
- DLK1: symbol s_id_layout_1092; protein; in cytosol; initial 0; UniProt P80370 DLK1; Reactome R-HSA-1604447. Name: DLK1 [plasma membrane] Reactome_ID: R-HSA-1604447
- p_minus_NICD1:FBXW7:SKP1:CUL1:RBX1: symbol s_id_layout_529; complex; in nucleoplasm; initial 0; UniProt P62877 RBX1; UniProt P63208 SKP1; Reactome R-HSA-1604468; UniProt P46531 NOTCH1; UniProt Q13616 CUL1; UniProt Q969H0 FBXW7. Name: p-NICD1:FBXW7:SKP1:CUL1:RBX1 [nucleoplasm] Reactome_ID: R-HSA-1604468
- JAG2: symbol s_id_layout_1083; protein; in cytosol; initial 0; Reactome R-HSA-157120; UniProt Q9Y219 JAG2; Reactome R-MMU-157120; Reactome R-GGA-157120. Name: JAG2 [plasma membrane] Reactome_ID: R-HSA-157120, R-MMU-157120, R-GGA-157120
- NOTCH1: symbol s_id_layout_715; complex; in cytosol; initial 0; UniProt P46531 NOTCH1; Reactome R-GGA-157027; Reactome R-HSA-157027; Reactome R-XTR-157027; Reactome R-MMU-157027. Name: NOTCH1 [plasma membrane] Reactome_ID: R-GGA-157027, R-HSA-157027, R-XTR-157027, R-MMU-157027
- Ub [cytosol]: symbol s_id_layout_266; complex; initial 0; Reactome R-CFA-113595; Reactome R-HSA-113595; Reactome R-DRE-113595; Reactome R-RNO-113595; Reactome R-DME-113595; Reactome R-SSC-113595; Reactome R-PFA-113595; UniProt P62987 UBA52. Name: Ub [cytosol] Reactome_ID: R-CFA-113595, R-HSA-113595, R-DRE-113595, R-RNO-113595, R-DME-113595, R-SSC-113595, R-PFA-113595, R-XTR-113595, R-GGA-113595, R-SCE-9033758, R-BTA-113595, R-CEL-113595, R-DDI-113595, R-MMU-113595, R-SPO-939203
- NOTCH1_space_Coactivator_space_Complex: symbol s_id_layout_39; complex; in nucleoplasm; initial 0; UniProt P46531 NOTCH1; Reactome R-GGA-1604462; UniProt Q06330 RBPJ; Reactome R-MMU-1604462; Reactome R-RNO-1604462; Reactome R-CEL-1604462; Reactome R-CFA-1604462; Reactome R-DME-1604462. Name: NOTCH1 Coactivator Complex [nucleoplasm] Reactome_ID: R-GGA-1604462, R-MMU-1604462, R-RNO-1604462, R-CEL-1604462, R-CFA-1604462, R-DME-1604462, R-SSC-1604462, R-BTA-1604462, R-HSA-1604462, R-XTR-1604462
- JAG1:NOTCH1: symbol s_id_layout_1782; complex; in cytosol; initial 0; UniProt P46531 NOTCH1; Reactome R-HSA-157008; UniProt P78504 JAG1. Name: JAG1:NOTCH1 [plasma membrane] Reactome_ID: R-HSA-157008
- HES1: symbol s_id_layout_168; protein; in nucleoplasm; initial 0; UniProt Q14469 HES1; Reactome R-HSA-210825. Name: HES1 [nucleoplasm] Reactome_ID: R-HSA-210825
- ADAM10_slash_17:Zn2_plus_: symbol s_id_layout_132; complex; in cytosol; initial 0; CHEBI:29105; Reactome R-HSA-1852620; UniProt P78536 ADAM17; UniProt O14672 ADAM10. Name: ADAM10/17:Zn2+ [plasma membrane] Reactome_ID: R-HSA-1852620
- p_minus_NICD1: symbol s_id_layout_130; protein; in nucleoplasm; initial 0; UniProt P46531 NOTCH1; Reactome R-HSA-1604444. Name: p-NICD1 [nucleoplasm] Reactome_ID: R-HSA-1604444
- NICD1 [nucleoplasm]: symbol s_id_layout_21; protein; initial 0; UniProt P46531 NOTCH1; Reactome R-HSA-157939; Reactome R-XTR-157939; Reactome R-RNO-157939; Reactome R-CFA-157939; Reactome R-CEL-157939; Reactome R-MMU-157939; Reactome R-SSC-157939. Name: NICD1 [nucleoplasm] Reactome_ID: R-HSA-157939, R-XTR-157939, R-RNO-157939, R-CFA-157939, R-CEL-157939, R-MMU-157939, R-SSC-157939, R-DME-157939, R-BTA-157939, R-GGA-157939
- HIF1A: symbol s_id_layout_628; protein; in nucleoplasm; initial 0; Reactome R-GGA-1234135; Reactome R-SSC-1234135; UniProt Q16665 HIF1A; Reactome R-RNO-1234135; Reactome R-DME-1234135; Reactome R-CEL-1234135; Reactome R-MMU-1234135; Reactome R-BTA-1234135. Name: HIF1A [nucleoplasm] Reactome_ID: R-GGA-1234135, R-SSC-1234135, R-RNO-1234135, R-DME-1234135, R-CEL-1234135, R-MMU-1234135, R-BTA-1234135, R-DRE-1234135, R-CFA-1234135, R-HSA-1234135, R-XTR-1234135
- NBEA [nucleoplasm]: symbol s_id_layout_2982; protein; initial 0; Reactome R-HSA-9667634; UniProt Q8NFP9 NBEA. Name: NBEA [nucleoplasm] Reactome_ID: R-HSA-9667634
- DNER: symbol s_id_layout_1168; protein; in cytosol; initial 0; Reactome R-HSA-1604557; UniProt Q8NFT8 DNER. Name: DNER [plasma membrane] Reactome_ID: R-HSA-1604557
- EP300: symbol s_id_layout_1976; protein; in nucleoplasm; initial 0; Reactome R-HSA-381325; Reactome R-CFA-381325; Reactome R-DRE-381325; Reactome R-SSC-381325; Reactome R-XTR-381325; Reactome R-MMU-381325; Reactome R-DME-381325; Reactome R-CEL-381325. Name: EP300 [nucleoplasm] Reactome_ID: R-HSA-381325, R-CFA-381325, R-DRE-381325, R-SSC-381325, R-XTR-381325, R-MMU-381325, R-DME-381325, R-CEL-381325, R-DDI-381325, R-RNO-381325, R-BTA-381325, R-GGA-381325
- ATP: symbol s_id_layout_128; simple molecule; in nucleoplasm; initial 0; Reactome R-ALL-29358; CHEBI:30616. Name: ATP [nucleoplasm] Reactome_ID: R-ALL-29358
- NICD1:NBEA: symbol s_id_layout_2996; complex; in nucleoplasm; initial 0; UniProt P46531 NOTCH1; Reactome R-HSA-9667653; UniProt Q8NFP9 NBEA. Name: NICD1:NBEA [nucleoplasm] Reactome_ID: R-HSA-9667653
- HES5_space_gene: symbol s_id_layout_2752; gene; in nucleoplasm; initial 0; Reactome R-HSA-2197557. Name: HES5 gene [nucleoplasm] Reactome_ID: R-HSA-2197557
- FBXW7:SKP1:CUL1:RBX1: symbol s_id_layout_32; complex; in nucleoplasm; initial 0; UniProt P62877 RBX1; UniProt P63208 SKP1; Reactome R-HSA-1604469; UniProt Q13616 CUL1; UniProt Q969H0 FBXW7. Name: FBXW7:SKP1:CUL1:RBX1 [nucleoplasm] Reactome_ID: R-HSA-1604469 Pubmed_ID: 11565034, 18094723
- MYC_space_gene: symbol s_id_layout_2748; gene; in nucleoplasm; initial 0; Reactome R-PFA-2127254; Reactome R-BTA-2127254; Reactome R-DDI-2127254; Reactome R-DRE-2127254; Reactome R-GGA-2127254; Reactome R-SCE-2127254; Reactome R-DME-2127254; Reactome R-SPO-2127254. Name: MYC gene [nucleoplasm] Reactome_ID: R-PFA-2127254, R-BTA-2127254, R-DDI-2127254, R-DRE-2127254, R-GGA-2127254, R-SCE-2127254, R-DME-2127254, R-SPO-2127254, R-HSA-2127254, R-XTR-2127254
- DTX: symbol s_id_layout_312; complex; in cytosol; initial 0; Reactome R-HSA-1604454; Reactome R-RNO-1604454; Reactome R-XTR-1604454; Reactome R-DME-1604437; UniProt Q86Y01 DTX1; Reactome R-MMU-1604454; Reactome R-CFA-1604454; Reactome R-GGA-1604454. Name: DTX [cytosol] Reactome_ID: R-HSA-1604454, R-RNO-1604454, R-XTR-1604454, R-DME-1604437, R-MMU-1604454, R-CFA-1604454, R-GGA-1604454, R-SSC-1604454, R-BTA-1604454, R-DRE-1604454
- JAG2:NOTCH1: symbol s_id_layout_1783; complex; in cytosol; initial 0; Reactome R-HSA-157140; UniProt P46531 NOTCH1; UniProt Q9Y219 JAG2; Reactome R-MMU-157140; Reactome R-GGA-157140. Name: JAG2:NOTCH1 [plasma membrane] Reactome_ID: R-HSA-157140, R-MMU-157140, R-GGA-157140
- NOTCH1_space_Coactivator_space_Complex:CDK8:CCNC: symbol s_id_layout_78; complex; in nucleoplasm; initial 0; UniProt P46531 NOTCH1; UniProt P49336 CDK8; UniProt Q06330 RBPJ; UniProt P24863 CCNC; UniProt Q92585 MAML1; UniProt Q92793 CREBBP; UniProt Q92831 KAT2B; UniProt Q92830 KAT2A. Name: NOTCH1 Coactivator Complex:CDK8:CCNC [nucleoplasm] Reactome_ID: R-HSA-1604463
- NICD1:RBPJ:SNW1: symbol s_id_layout_36; complex; in nucleoplasm; initial 0; UniProt P46531 NOTCH1; Reactome R-MMU-1604460; UniProt Q06330 RBPJ; Reactome R-RNO-1604460; Reactome R-DME-1604460; Reactome R-GGA-1604460; Reactome R-CFA-1604460; Reactome R-SSC-1604460. Name: NICD1:RBPJ:SNW1 [nucleoplasm] Reactome_ID: R-MMU-1604460, R-RNO-1604460, R-DME-1604460, R-GGA-1604460, R-CFA-1604460, R-SSC-1604460, R-CEL-1604460, R-HSA-1604460, R-XTR-1604460, R-BTA-1604460
- Ub_minus_DLL_slash_JAG:NOTCH1: symbol s_id_layout_263; complex; in cytosol; initial 0; UniProt P62987 UBA52; UniProt P46531 NOTCH1; UniProt Q9Y219 JAG2; UniProt P62979 RPS27A; UniProt P0CG48 UBC; UniProt O00548 DLL1; UniProt P0CG47 UBB; Reactome R-HSA-1911537. Name: Ub-DLL/JAG:NOTCH1 [plasma membrane] Reactome_ID: R-HSA-1911537
- DLL4:NOTCH1: symbol s_id_layout_896; complex; in cytosol; initial 0; UniProt P46531 NOTCH1; Reactome R-HSA-1911559; UniProt Q9NR61 DLL4. Name: DLL4:NOTCH1 [plasma membrane] Reactome_ID: R-HSA-1911559
- RBPJ:SNW1: symbol s_id_layout_131; complex; in nucleoplasm; initial 0; UniProt Q06330 RBPJ; UniProt Q13573 SNW1; Reactome R-HSA-1911412. Name: RBPJ:SNW1 [nucleoplasm] Reactome_ID: R-HSA-1911412
- NICD1:HIF1A: symbol s_id_layout_629; complex; in nucleoplasm; initial 0; UniProt P46531 NOTCH1; UniProt Q16665 HIF1A; Reactome R-HSA-1911469. Name: NICD1:HIF1A [nucleoplasm] Reactome_ID: R-HSA-1911469
- NOTCH1_slash_Fringe_minus_modified_space_NOTCH1: symbol s_id_layout_1746; complex; in cytosol; initial 0; UniProt P46531 NOTCH1; Reactome R-HSA-1911555. Name: NOTCH1/Fringe-modified NOTCH1 [plasma membrane] Reactome_ID: R-HSA-1911555
- CDK8:CCNC: symbol s_id_layout_77; complex; in nucleoplasm; initial 0; Reactome R-HSA-1604465; UniProt P49336 CDK8; Reactome R-RNO-1604465; Reactome R-SSC-1604465; Reactome R-CEL-1604465; UniProt P24863 CCNC; Reactome R-MMU-1604465; Reactome R-BTA-1604465. Name: CDK8:CCNC [nucleoplasm] Reactome_ID: R-HSA-1604465, R-RNO-1604465, R-SSC-1604465, R-CEL-1604465, R-MMU-1604465, R-BTA-1604465, R-CFA-1604465, R-DME-1604465
- HEY: symbol s_id_layout_2570; complex; in nucleoplasm; initial 0; Reactome R-HSA-1911450; UniProt Q9Y5J3 HEY1; UniProt Q9NQ87 HEYL; UniProt Q9UBP5 HEY2. Name: HEY [nucleoplasm] Reactome_ID: R-HSA-1911450
- gamma_minus_secretase_space_complex: symbol s_id_layout_19; complex; in cytosol; initial 0; UniProt Q96BI3 APH1A; Reactome R-BTA-157343; UniProt P49768 PSEN1; UniProt P49810 PSEN2; UniProt Q9NZ42 PSENEN; UniProt Q8WW43 APH1B; Reactome R-DME-157343; Reactome R-HSA-157343. Name: gamma-secretase complex [plasma membrane] Reactome_ID: R-BTA-157343, R-DME-157343, R-HSA-157343, R-RNO-157343, R-CEL-157343, R-SSC-157343, R-DRE-157343, R-MMU-157343, R-CFA-157343, R-GGA-157343, R-XTR-157343 Pubmed_ID: 24781550
- NICD1:DTX: symbol s_id_layout_1669; complex; in cytosol; initial 0; UniProt P46531 NOTCH1; UniProt Q86Y01 DTX1; UniProt Q86UW9 DTX2; Reactome R-HSA-1911468; UniProt Q9Y2E6 DTX4. Name: NICD1:DTX [cytosol] Reactome_ID: R-HSA-1911468
- Ubiquitin_space_ligase: symbol s_id_layout_1634; unknown; in cytosol; initial 0; Reactome R-HSA-69593. Name: Ubiquitin ligase [cytosol] Reactome_ID: R-HSA-69593
- PCAF: symbol s_id_layout_1804; complex; in nucleoplasm; initial 0; UniProt Q92831 KAT2B; UniProt Q92830 KAT2A; Reactome R-BTA-350078; Reactome R-RNO-350078; Reactome R-SSC-350078; Reactome R-DME-352430; Reactome R-HSA-350078; Reactome R-CFA-350078. Name: PCAF [nucleoplasm] Reactome_ID: R-BTA-350078, R-RNO-350078, R-SSC-350078, R-DME-352430, R-HSA-350078, R-CFA-350078, R-XTR-350078, R-MMU-350078, R-CEL-352430, R-GGA-350078
- TLE: symbol s_id_layout_1350; complex; in nucleoplasm; initial 0; UniProt Q04726 TLE3; UniProt Q04725 TLE2; UniProt Q04727 TLE4; Reactome R-HSA-212370; UniProt Q04724 TLE1. Name: TLE [nucleoplasm] Reactome_ID: R-HSA-212370
- NOTCH1:DTX: symbol s_id_layout_313; complex; in cytosol; initial 0; Reactome R-GGA-1852570; Reactome R-HSA-1852570; UniProt P46531 NOTCH1; Reactome R-XTR-1852570; UniProt Q86Y01 DTX1; Reactome R-MMU-1852570; UniProt Q86UW9 DTX2; UniProt Q9Y2E6 DTX4. Name: NOTCH1:DTX [plasma membrane] Reactome_ID: R-GGA-1852570, R-HSA-1852570, R-XTR-1852570, R-MMU-1852570
- NOTCH1:DLL_slash_JAG: symbol s_id_layout_1192; complex; in cytosol; initial 0; UniProt P46531 NOTCH1; UniProt Q9Y219 JAG2; UniProt O00548 DLL1; Reactome R-HSA-1980055; UniProt P78504 JAG1; UniProt Q9NR61 DLL4. Name: NOTCH1:DLL/JAG [plasma membrane] Reactome_ID: R-HSA-1980055
- DTX:ITCH: symbol s_id_layout_345; complex; in cytosol; initial 0; UniProt Q96J02 ITCH; Reactome R-RNO-1604453; UniProt Q86Y01 DTX1; Reactome R-GGA-1604453; Reactome R-MMU-1604453; Reactome R-CFA-1604453; UniProt Q9Y2E6 DTX4; Reactome R-DME-1604453. Name: DTX:ITCH [cytosol] Reactome_ID: R-RNO-1604453, R-GGA-1604453, R-MMU-1604453, R-CFA-1604453, R-DME-1604453, R-SSC-1604453, R-BTA-1604453, R-DRE-1604453, R-HSA-1604453, R-XTR-1604453
- DLL_slash_JAG:NOTCH1: symbol s_id_layout_1788; complex; in cytosol; initial 0; UniProt P46531 NOTCH1; UniProt Q9Y219 JAG2; UniProt O00548 DLL1; Reactome R-HSA-157655; UniProt P78504 JAG1; UniProt Q9NR61 DLL4. Name: DLL/JAG:NOTCH1 [plasma membrane] Reactome_ID: R-HSA-157655
- Ub_minus_p_minus_NICD1: symbol s_id_layout_31; complex; in nucleoplasm; initial 0; UniProt P62987 UBA52; UniProt P46531 NOTCH1; UniProt P62979 RPS27A; Reactome R-HSA-1852621; UniProt P0CG48 UBC; UniProt P0CG47 UBB. Name: Ub-p-NICD1 [nucleoplasm] Reactome_ID: R-HSA-1852621
- NOTCH1_space_Coactivator_space_Complex:HEY_space_Genes: symbol s_id_layout_2894; complex; in nucleoplasm; initial 0; UniProt P46531 NOTCH1; UniProt Q06330 RBPJ; UniProt Q92585 MAML1; UniProt Q92793 CREBBP; UniProt Q92831 KAT2B; UniProt Q92830 KAT2A; UniProt Q96JK9 MAML3; UniProt Q13495 MAMLD1. Name: NOTCH1 Coactivator Complex:HEY Genes [nucleoplasm] Reactome_ID: R-HSA-4396384 Pubmed_ID: 20972443, 10964718